Pathway: phospholipid metabolism
Organism: Thiobacillus denitrificans (strain ATCC 25259 / T1)

Class: Lipid metabolism

Member: Phosphate acyltransferase, gene plsX (Tbd_1552), UniProt Q3SIM3, EC 2.3.1.274
  a fatty acyl-[ACP] + phosphate = an acyl phosphate + holo-[ACP] [RHEA:42292]
  Location: Cytoplasm
  Evidence for the pathway: by sequence model
Member: Glycerol-3-phosphate acyltransferase, gene plsY (Tbd_2382), UniProt Q3SGB5, EC 2.3.1.275
  an acyl phosphate + sn-glycerol 3-phosphate = a 1-acyl-sn-glycero-3-phosphate + phosphate [RHEA:34075]
  Location: Cell inner membrane; Multi-pass membrane protein
  Function: Catalyzes the transfer of an acyl group from acyl-phosphate (acyl-PO(4)) to glycerol-3-phosphate (G3P) to form lysophosphatidic acid (LPA). This enzyme utilizes acyl-phosphate as fatty acyl donor, but not acyl-CoA or acyl-ACP.
  Evidence for the pathway: by sequence model
